ARHGAP35 (Rho GTPase activating protein 35)
Homo sapiens, PhosphoSitePlus regulatory sites

Protein type: GAP; GAP, Rac/Rho; Motility/polarity/chemotaxis; Transcription factor; Tumor suppressor
UniProt: Q9NRY4

Modified sites with a known effect (9):
- S296 phosphorylation: NENWLSVsRKMQASP | domain RhoGAP-FF1 | function: molecular association, regulation | protein binding: eIF3-theta (induced) | PMID 28007963
- Y1087 phosphorylation: DGFDPSDyAEPMDAV | domain RhoGAP_pG1_pG2 | function: molecular association, regulation; phosphorylation | process: carcinogenesis, inhibited; cell growth, inhibited; cell motility, induced; transcription, altered | protein binding: RASA1 (induced); ZO2 (induced); ZO1 (induced) | note: induces LATS phosphorylation | PMID 30664792; 32540970; 37995182
- Y1105 phosphorylation: RNEEENIySVPHDST | domain RhoGAP_pG1_pG2 | function: activity, induced; molecular association, regulation; phosphorylation | process: carcinogenesis, inhibited; cell growth, inhibited; cell motility, induced; transcription, altered | protein binding: RASA1 (induced); ZO2 (induced); ZO1 (induced) | note: induces LATS phosphorylation | PMID 16513268; 30664792; 32540970; 37995182
- S1150 phosphorylation: LERGRKVsIVSKPVL | domain RhoGAP_pG1_pG2 | function: molecular association, regulation; activity, inhibited | protein binding: RND1 (disrupted) | PMID 19103606
- T1173 phosphorylation: GRFASYRtSFSVGSD | domain RhoGAP_pG1_pG2 | function: molecular association, regulation; activity, inhibited | protein binding: RND1 (disrupted) | PMID 19103606
- S1174 phosphorylation: RFASYRTsFSVGSDD | domain RhoGAP_pG1_pG2 | function: molecular association, regulation; activity, inhibited | protein binding: RND1 (disrupted) | PMID 19103606
- S1221 phosphorylation: RRRNILRsLRRNTKK | domain RhoGAP_pG1_pG2 | function: molecular association, regulation | process: cytoskeletal reorganization | note: prevents the association of the protein with acidic phospholipids and modulate the GTPase substrate preference | PMID 19673492
- T1226 phosphorylation: LRSLRRNtKKPKPKP | domain RhoGAP_pG1_pG2 | function: molecular association, regulation; activity, inhibited | process: cytoskeletal reorganization | note: prevents the association of the protein with acidic phospholipids and modulate the GTPase substrate preference | PMID 19103606; 19673492
- S1236 phosphorylation: PKPKPRPsITKATWE | domain RhoGAP_pG1_pG2 | function: activity, inhibited | PMID 19103606
